Caption: Tamoxifen directly inhibits the mitochondrial electron transport chain at complex I. This results in a decrease in consumption of O2 by complex IV and an increase in the AMP:ATP ratio activating AMPK and promoting glycolysis and autophagy. AMPK signaling inhibits the mTOR pathway and translation resulting in cell death following tamoxifen treatment. Modulation of fatty acid metabolism may involve direct inhibitory action of tamoxifen on FASN activity.
Paper: AMPK activation and metabolic reprogramming by tamoxifen through estrogen receptor-independent mechanisms suggests new uses for this therapeutic modality in cancer treatment. Natalie A. Daurio, et al. Cancer Res. ;76(11):3295-3306. PMC4895922, F7
Pathway figure: AMPK activation and metabolic reprogramming by tamoxifen through estrogen receptor-independent mechanisms suggests new uses for this therapeutic modality in cancer treatment
